Curated chemical-gene interactions, Comparative Toxicogenomics Database
Organism: Ballerus ballerus

The compound results in decreased activity of protein:
- ACHE, BCHE (PMID 11246494)

Compound: Dichlorvos (MeSH D004006)
